Curated chemical-gene interactions, Comparative Toxicogenomics Database (part 8 of 50)
Organism: Mus musculus

- salvianolic acid A inhibits the reaction [the compound results in increased expression of DDIT3 protein] (PMID 31654708)
- [Tetrachlorodibenzodioxin co-treated with the compound] results in decreased expression of DDX54 mRNA (PMID 21212295)
- [Tetrachlorodibenzodioxin co-treated with the compound] results in decreased methylation of DDX54 gene (PMID 21212295)
- methyldithiocarbamate inhibits the reaction [the compound results in increased expression of DHX58 mRNA] (PMID 24056979)
- Memantine inhibits the reaction [the compound results in decreased expression of DLG4 protein] (PMID 34474083)
- [Quercetin co-treated with the compound] results in decreased expression of DNASE1L3 mRNA (PMID 38823456)
- DNM2 protein promotes the reaction [the compound results in increased phosphorylation of IRF3 protein] (PMID 25780039)
- DNM2 protein promotes the reaction [the compound results in increased phosphorylation of TBK1 protein] (PMID 25780039)
- Clopidogrel inhibits the reaction [the compound results in increased expression of DUSP1 mRNA] (PMID 19172522)
- Dexamethasone inhibits the reaction [the compound results in increased expression of DUSP1 mRNA] (PMID 16880258)
- Dexamethasone inhibits the reaction [the compound results in increased expression of DUSP1 protein] (PMID 16880258)
- Drugs, Chinese Herbal promotes the reaction [the compound results in increased phosphorylation of DUSP1 protein] (PMID 17996413)
- DUSP1 gene mutant form inhibits the reaction [Dexamethasone inhibits the reaction [the compound results in increased expression of IFNG mRNA]] (PMID 16880258)
- DUSP1 gene mutant form inhibits the reaction [Dexamethasone inhibits the reaction [the compound results in increased expression of IL1A mRNA]] (PMID 16880258)
- DUSP1 gene mutant form inhibits the reaction [Dexamethasone inhibits the reaction [the compound results in increased expression of IL1B mRNA]] (PMID 16880258)
- DUSP1 gene mutant form inhibits the reaction [Dexamethasone inhibits the reaction [the compound results in increased expression of IL1B protein]] (PMID 16880258)
- DUSP1 gene mutant form inhibits the reaction [Dexamethasone inhibits the reaction [the compound results in increased expression of IL1RN mRNA]] (PMID 16880258)
- DUSP1 gene mutant form inhibits the reaction [Dexamethasone inhibits the reaction [the compound results in increased expression of IL6 mRNA]] (PMID 16880258)
- DUSP1 gene mutant form inhibits the reaction [Dexamethasone inhibits the reaction [the compound results in increased expression of PTGS1 protein]] (PMID 16880258)
- DUSP1 gene mutant form inhibits the reaction [Dexamethasone inhibits the reaction [the compound results in increased expression of PTGS2 mRNA]] (PMID 16880258)
- DUSP1 gene mutant form inhibits the reaction [Dexamethasone inhibits the reaction [the compound results in increased expression of TNF protein]] (PMID 16880258)
- DUSP1 gene mutant form promotes the reaction [the compound results in increased expression of IL10 protein] (PMID 16880258)
- DUSP1 inhibits the reaction [[the compound co-treated with Zymosan] results in decreased expression of TNF protein] (PMID 16880258)
- DUSP1 mRNA affects the reaction [Dipyridamole inhibits the reaction [the compound results in increased expression of PTGS2 protein]] (PMID 16765938)
- DUSP1 protein promotes the reaction [Dexamethasone inhibits the reaction [the compound results in increased phosphorylation of and results in increased activity of MAPK14 protein]] (PMID 16880258)
- DUSP1 protein promotes the reaction [Dexamethasone inhibits the reaction [the compound results in increased phosphorylation of and results in increased activity of MAPK8 protein]] (PMID 16880258)
- [Manganese co-treated with the compound] results in decreased expression of DUSP1 mRNA (PMID 20589745)
- [Manganese co-treated with the compound] results in decreased expression of DUSP1 protein (PMID 20589745)
- Rotenone inhibits the reaction [the compound results in decreased expression of DUSP1 protein] (PMID 29906494)
- tanshinone analog inhibits the reaction [the compound results in decreased expression of DUSP1 protein] (PMID 29906494)
- E2F1 protein promotes the reaction [the compound results in increased expression of IL6 protein] (PMID 21131441)
- E2F1 protein promotes the reaction [the compound results in increased expression of TNF protein] (PMID 21131441)
- E2F1 protein results in increased susceptibility to the compound (PMID 21131441)
- the compound promotes the reaction [Indirubin E804 results in decreased expression of E2F1 mRNA] (PMID 23107598)
- [Tetrachlorodibenzodioxin co-treated with the compound] results in decreased methylation of E2F8 gene (PMID 21212295)
- genipin inhibits the reaction [the compound results in increased expression of EAR1 mRNA] (PMID 22687549)
- [protosappanin A co-treated with MYH6 protein modified form co-treated with the compound] affects the secretion of [IL12A protein binds to EBI3 protein] (PMID 31078745)
- Quercetin inhibits the reaction [the compound results in increased phosphorylation of EGFR protein] (PMID 23099361)
- TLR4 mutant form promotes the reaction [the compound results in increased phosphorylation of EGFR protein] (PMID 21874253)
- 3,4-dihydroxybenzohydroxamic acid inhibits the reaction [the compound results in increased expression of EGR1 mRNA] (PMID 25843059)
- Carbon Monoxide inhibits the reaction [the compound results in increased expression of EGR1 mRNA] (PMID 22046279)
- Carbon Monoxide inhibits the reaction [the compound results in increased expression of EGR1 protein] (PMID 22046279)
- Indirubin E804 inhibits the reaction [the compound results in increased expression of EGR1 mRNA] (PMID 23107598)
- the compound inhibits the reaction [Indirubin E804 results in increased expression of EGR1 mRNA] (PMID 23107598)
- PPARG protein promotes the reaction [the compound results in increased expression of EGR1 mRNA] (PMID 22046279)
- SB 203580 inhibits the reaction [the compound results in increased expression of EGR1 mRNA] (PMID 22046279)
- U 0126 inhibits the reaction [the compound results in increased expression of EGR1 protein] (PMID 22046279)
- UCP2 protein promotes the reaction [Carbon Monoxide inhibits the reaction [the compound results in increased expression of EGR1 protein]] (PMID 22046279)
- [Tetrachlorodibenzodioxin co-treated with the compound] results in increased methylation of EHBP1L1 gene (PMID 21212295)
- Clopidogrel inhibits the reaction [the compound results in increased expression of EIF1A mRNA] (PMID 19172522)
- EIF2AK2 protein affects the reaction [the compound affects the localization of NFKB1 protein] (PMID 27718290)
- EIF2AK2 protein affects the reaction [the compound affects the localization of RELA protein] (PMID 27718290)
- EIF2AK2 protein affects the reaction [the compound results in increased phosphorylation of MAPK1 protein] (PMID 27718290)
- EIF2AK2 protein affects the reaction [the compound results in increased phosphorylation of MAPK3 protein] (PMID 27718290)
- EIF2AK2 protein affects the reaction [the compound results in increased phosphorylation of NFKBIA protein] (PMID 27718290)
- GW 506033X inhibits the reaction [the compound results in increased phosphorylation of EIF2AK2 protein] (PMID 27718290)
- methyldithiocarbamate inhibits the reaction [the compound results in increased expression of EIF2AK2 mRNA] (PMID 24056979)
- salvianolic acid A inhibits the reaction [the compound results in increased phosphorylation of EIF2AK3 protein] (PMID 31654708)
- salvianolic acid A inhibits the reaction [the compound results in increased phosphorylation of EIF2S1 protein] (PMID 31654708)
- CGP 57380 inhibits the reaction [the compound results in increased phosphorylation of EIF4E protein] (PMID 16431125, 18032482)
- IRAK2 protein promotes the reaction [the compound results in increased activity of EIF4E protein] (PMID 21291324)
- [SB 203580 co-treated with U 0126] inhibits the reaction [the compound results in increased phosphorylation of EIF4E protein] (PMID 16431125)
- ENTPD1 protein inhibits the reaction [Silicon Dioxide analog promotes the reaction [the compound results in increased expression of IL1B protein]] (PMID 24685903)
- [Quercetin co-treated with the compound] results in decreased expression of EPHA2 mRNA (PMID 38823456)
- Aspirin promotes the reaction [EPHX2 gene mutant form results in decreased susceptibility to the compound] (PMID 19896470)
- EPHX2 gene mutant form affects the reaction [the compound results in increased abundance of Dinoprostone] (PMID 19896470)
- EPHX2 gene mutant form inhibits the reaction [the compound results in increased abundance of 11,12-dihydroxyeicosatrienoic acid] (PMID 19896470)
- EPHX2 gene mutant form inhibits the reaction [the compound results in increased abundance of 14,15-dihydroxyeicosatrienoic acid] (PMID 19896470)
- EPHX2 gene mutant form promotes the reaction [Aspirin inhibits the reaction [the compound results in increased abundance of Dinoprostone]] (PMID 19896470)
- EPHX2 gene mutant form promotes the reaction [Aspirin inhibits the reaction [the compound results in increased abundance of Prostaglandin D2]] (PMID 19896470)
- EPHX2 gene mutant form promotes the reaction [[the compound co-treated with Aspirin] results in decreased abundance of 11,12-dihydroxyeicosatrienoic acid] (PMID 19896470)
- EPHX2 gene mutant form promotes the reaction [[the compound co-treated with Aspirin] results in decreased abundance of 14,15-dihydroxyeicosatrienoic acid] (PMID 19896470)
- EPHX2 gene mutant form promotes the reaction [[the compound co-treated with MK-886] results in decreased abundance of 11,12-dihydroxyeicosatrienoic acid] (PMID 19896470)
- EPHX2 gene mutant form promotes the reaction [[the compound co-treated with MK-886] results in decreased abundance of 14,15-dihydroxyeicosatrienoic acid] (PMID 19896470)
- EPHX2 gene mutant form promotes the reaction [MK-886 inhibits the reaction [the compound results in increased abundance of 5-hydroxy-6,8,11,14-eicosatetraenoic acid]] (PMID 19896470)
- EPHX2 gene mutant form results in decreased susceptibility to the compound (PMID 19896470)
- MK-886 promotes the reaction [EPHX2 gene mutant form results in decreased susceptibility to the compound] (PMID 19896470)
- [the compound co-treated with EPO protein] results in increased expression of EPOR protein (PMID 24561306)
- ERBB4 protein affects the reaction [the compound results in decreased expression of SFTPB mRNA] (PMID 21724861)
- ERBB4 protein affects the reaction [the compound results in decreased expression of SFTPC mRNA] (PMID 21724861)
- ERBB4 protein affects the reaction [the compound results in increased expression of SFTPA1 mRNA] (PMID 21724861)
- ERBB4 protein affects the reaction [the compound results in increased expression of SFTPA1 protein] (PMID 21724861)
- ERBB4 protein affects the reaction [the compound results in increased expression of SFTPB protein] (PMID 21724861)
- ERBB4 protein affects the reaction [the compound results in increased expression of SFTPC protein] (PMID 21724861)
- ERBB4 protein affects the reaction [the compound results in increased expression of SFTPD mRNA] (PMID 21724861)
- [the compound co-treated with ERBB4] affects the expression of TNF protein (PMID 21724861)
- methyldithiocarbamate inhibits the reaction [the compound results in decreased expression of EREG mRNA] (PMID 24056979)
- Estradiol promotes the reaction [the compound results in increased expression of ESM1 mRNA] (PMID 16977382)
- ESR1 protein affects the reaction [the compound affects the expression of GUCY1A1 mRNA] (PMID 17158209)
- ESR1 protein affects the reaction [the compound affects the expression of GUCY1A1 protein] (PMID 17158209)
- ESR1 protein affects the reaction [the compound affects the expression of GUCY1B1 mRNA] (PMID 17158209)
- ESR1 protein affects the reaction [the compound affects the expression of GUCY1B1 protein] (PMID 17158209)
- ESR1 protein affects the reaction [the compound affects the expression of NOS3 mRNA] (PMID 17158209)
- ESR1 protein affects the reaction [the compound affects the expression of NOS3 protein] (PMID 17158209)
- ESR1 protein affects the susceptibility to [the compound co-treated with Acetylcholine] (PMID 17158209)
- ESR1 protein affects the susceptibility to [the compound co-treated with Nitroprusside] (PMID 17158209)
- ESR1 protein affects the susceptibility to [the compound co-treated with Phenylephrine] (PMID 17158209)
- ESR1 protein affects the susceptibility to [the compound co-treated with Phenylephrine co-treated with Acetylcholine] (PMID 17158209)
- ESR1 protein affects the susceptibility to [the compound co-treated with Phenylephrine co-treated with Nitroprusside] (PMID 17158209)
- Fulvestrant inhibits the reaction [[notoginsenoside R1 co-treated with the compound] results in increased expression of ESR1 protein] (PMID 23170834)
- [the compound co-treated with formononetin] results in increased expression of ESR1 protein (PMID 37269934)
- [notoginsenoside R1 co-treated with the compound] results in increased expression of ESR1 protein (PMID 23170834)
- [the compound co-treated with trovafloxacin] results in increased activity of F2 protein (PMID 19367693)
- Clopidogrel inhibits the reaction [the compound results in increased expression of F3 protein] (PMID 30537341)
- Dexamethasone inhibits the reaction [[Shiga Toxin 2 co-treated with the compound] results in increased expression of F3 mRNA] (PMID 21731756)
- F3 protein results in increased susceptibility to [Monocrotaline co-treated with the compound] (PMID 22407844)
- [Monocrotaline co-treated with the compound] results in increased expression of F3 protein (PMID 22407844)
- [Shiga Toxin 2 co-treated with the compound] results in increased expression of F3 mRNA (PMID 21731756)
- FAAH protein affects the reaction [the compound results in decreased expression of IL4 mRNA] (PMID 31121907)
- FAAH protein affects the reaction [the compound results in increased expression of IL10 mRNA] (PMID 31121907)
- FAAH protein affects the reaction [the compound results in increased expression of IL1B mRNA] (PMID 31121907)
- FAAH protein affects the reaction [the compound results in increased expression of IL6 mRNA] (PMID 31121907)
- FAAH protein affects the reaction [the compound results in increased expression of NOS2 protein] (PMID 31121907)
- FAAH protein affects the reaction [the compound results in increased expression of PTGES2 mRNA] (PMID 31121907)
- FAAH protein affects the reaction [the compound results in increased expression of PTGES mRNA] (PMID 31121907)
- FAAH protein affects the reaction [the compound results in increased expression of PTGS2 mRNA] (PMID 31121907)
- FAAH protein affects the reaction [the compound results in increased expression of PTGS2 protein] (PMID 31121907)
- FAAH protein affects the reaction [the compound results in increased expression of TNF mRNA] (PMID 31121907)
- [Acetylcysteine results in decreased abundance of Reactive Oxygen Species] inhibits the reaction [the compound promotes the reaction [Polystyrenes results in decreased expression of FADD mRNA]] (PMID 35833596)
- [Acetylcysteine results in decreased abundance of Reactive Oxygen Species] inhibits the reaction [the compound promotes the reaction [Polystyrenes results in decreased expression of FADD protein]] (PMID 35833596)
- [Acetylcysteine results in decreased abundance of Reactive Oxygen Species] inhibits the reaction [Polystyrenes promotes the reaction [the compound results in decreased expression of FADD mRNA]] (PMID 35833596)
- [Acetylcysteine results in decreased abundance of Reactive Oxygen Species] inhibits the reaction [Polystyrenes promotes the reaction [the compound results in decreased expression of FADD protein]] (PMID 35833596)
- the compound promotes the reaction [Polystyrenes results in decreased expression of FADD mRNA] (PMID 35833596)
- the compound promotes the reaction [Polystyrenes results in decreased expression of FADD protein] (PMID 35833596)
- Polystyrenes promotes the reaction [the compound results in decreased expression of FADD mRNA] (PMID 35833596)
- Polystyrenes promotes the reaction [the compound results in decreased expression of FADD protein] (PMID 35833596)
- Eicosapentaenoic Acid promotes the reaction [the compound results in increased expression of FAS mRNA] (PMID 22169119)
- notoginsenoside R1 inhibits the reaction [the compound results in increased expression of FAS mRNA] (PMID 23170834)
- procyanidin B3 inhibits the reaction [the compound results in increased expression of FAS mRNA] (PMID 22169119)
- Melatonin inhibits the reaction [the compound results in increased expression of FASN mRNA] (PMID 21689150)
- Estradiol inhibits the reaction [the compound results in increased expression of FBLIM1 mRNA] (PMID 16977382)
- methyldithiocarbamate inhibits the reaction [the compound results in increased expression of FCGR1 mRNA] (PMID 24056979)
- [IFNG protein co-treated with the compound] results in increased expression of FCGR2B mRNA (PMID 37019307)
- Melatonin inhibits the reaction [the compound results in increased expression of FCGR2B mRNA] (PMID 21461237)
- Ursolic Acid inhibits the reaction [[IFNG protein co-treated with the compound] results in increased expression of FCGR2B mRNA] (PMID 37019307)
- [IFNG protein co-treated with the compound] results in increased expression of FCGR3 mRNA (PMID 37019307)
- Ursolic Acid inhibits the reaction [[IFNG protein co-treated with the compound] results in increased expression of FCGR3 mRNA] (PMID 37019307)
- Latex promotes the reaction [the compound results in increased expression of FGA protein] (PMID 18938192)
- [the compound co-treated with trovafloxacin] results in increased expression of FGA protein (PMID 19367693)
- coagulin-L inhibits the reaction [the compound results in increased expression of FGF2 protein] (PMID 27568862)
- Dexamethasone inhibits the reaction [the compound results in increased expression of FGF2 protein] (PMID 27568862)
- [Ethylene Chlorohydrin co-treated with the compound] results in increased expression of FGF21 mRNA (PMID 31499194)
- Sirolimus inhibits the reaction [[Ethylene Chlorohydrin co-treated with the compound] results in increased expression of FGF21 mRNA] (PMID 31499194)
- Indirubin E804 inhibits the reaction [the compound results in increased expression of FMO4 mRNA] (PMID 23107598)
- the compound inhibits the reaction [Indirubin E804 results in increased expression of FMO4 mRNA] (PMID 23107598)
- the compound inhibits the reaction [Indirubin E804 results in decreased expression of FMO5 mRNA] (PMID 23107598)
- [Quercetin co-treated with the compound] results in increased expression of FN1 mRNA (PMID 38823456)
- [Drugs, Chinese Herbal co-treated with niuhuang] promotes the reaction [the compound affects the localization of FOS protein] (PMID 23256447)
- flavokawain A inhibits the reaction [the compound affects the localization of [JUN protein binds to FOS protein]] (PMID 23727179)
- kaempferol 7-O-glucoside inhibits the reaction [the compound results in increased expression of FOS protein] (PMID 29470957)
- licochalcone B analog inhibits the reaction [the compound affects the localization of FOS protein] (PMID 25451593)
- the compound affects the localization of [JUN protein binds to FOS protein] (PMID 23727179)
- [the compound co-treated with Ozone] results in increased expression of FOS mRNA (PMID 16864405)
- the compound results in increased expression of and results in increased activity of FOS protein (PMID 10755711)
- the compound results in increased phosphorylation of and results in increased activity of FOS protein (PMID 23106696)
- phenethyl isothiocyanate inhibits the reaction [the compound results in increased expression of FOS mRNA] (PMID 20423518)
- Thymol inhibits the reaction [the compound results in increased expression of FOS mRNA] (PMID 30048646)
- Thymol promotes the reaction [the compound results in decreased expression of FOS protein] (PMID 30048646)
- Xanthones inhibits the reaction [the compound results in increased expression of FOS protein] (PMID 21232528)
- [Drugs, Chinese Herbal co-treated with niuhuang] promotes the reaction [the compound affects the localization of FOSL1 protein] (PMID 23256447)
- 2-(4-morpholinyl)-8-phenyl-4H-1-benzopyran-4-one inhibits the reaction [cobaltiprotoporphyrin inhibits the reaction [the compound results in increased expression of FOXO1 protein]] (PMID 25171655)
- cobaltiprotoporphyrin inhibits the reaction [the compound results in increased expression of FOXO1 protein] (PMID 25171655)
- NFE2L2 protein affects the reaction [cobaltiprotoporphyrin inhibits the reaction [the compound results in increased expression of FOXO1 protein]] (PMID 25171655)
- 2-(4-morpholinyl)-8-phenyl-4H-1-benzopyran-4-one inhibits the reaction [the compound results in increased phosphorylation of FOXO3 protein] (PMID 19293636)
- Resveratrol inhibits the reaction [the compound results in increased phosphorylation of FOXO3 protein] (PMID 19293636)
- FSCN1 mutant form inhibits the reaction [the compound results in increased expression of IL6 protein] (PMID 22102721)
- FSCN1 mutant form inhibits the reaction [the compound results in increased expression of TNF protein] (PMID 22102721)
- Cryptoxanthins inhibits the reaction [the compound results in decreased expression of FSHR mRNA] (PMID 26686910)
- 1,2-bis(2-aminophenoxy)ethane N,N,N',N'-tetraacetic acid acetoxymethyl ester inhibits the reaction [the compound results in increased expression of FTH1 mRNA] (PMID 27246103)
- 9-phenanthrol inhibits the reaction [the compound results in increased expression of FTH1 mRNA] (PMID 27246103)
- Glyburide inhibits the reaction [the compound results in increased expression of FTH1 mRNA] (PMID 27246103)
- [the compound co-treated with N-tert-butyl-alpha-(4-nitrophenyl)nitrone] results in increased expression of FTH1 protein (PMID 16777245)
- TRPM4 protein affects the reaction [the compound results in increased expression of FTH1 mRNA] (PMID 27246103)
- FXN gene mutant form promotes the reaction [the compound results in increased expression of GFAP protein] (PMID 26954031)
- FXN gene mutant form results in increased susceptibility to the compound (PMID 26954031)
- [FXN gene mutant form results in increased susceptibility to the compound] which results in increased abundance of 8-hydroxyguanine (PMID 26954031)
- [FXN gene mutant form results in increased susceptibility to the compound] which results in increased expression of ITGAM protein (PMID 26954031)
- [FXN gene mutant form results in increased susceptibility to the compound] which results in increased expression of MUTYH protein (PMID 26954031)
- [FXN gene mutant form results in increased susceptibility to the compound] which results in increased expression of PARP1 protein (PMID 26954031)
- the compound promotes the reaction [triptolide results in decreased expression of G6PC1 mRNA] (PMID 30633930)
- triptolide promotes the reaction [the compound results in decreased expression of G6PC1 mRNA] (PMID 30633930)
- methyldithiocarbamate promotes the reaction [the compound results in increased expression of GAB1 mRNA] (PMID 19339665)
- [Industrial Waste co-treated with the compound] results in increased expression of GADD45 mRNA (PMID 32339640)
- [Inorganic Chemicals co-treated with the compound] results in increased expression of GADD45 mRNA (PMID 32339640)
- [Organic Chemicals co-treated with the compound] results in increased expression of GADD45 mRNA (PMID 32339640)
- 2-(2-amino-3-methoxyphenyl)-4H-1-benzopyran-4-one inhibits the reaction [the compound affects the localization of and results in increased activity of GATA2 protein] (PMID 23940812)
- GATA2 affects the reaction [the compound results in increased expression of IL1B mRNA] (PMID 23940812)
- GATA2 affects the reaction [the compound results in increased expression of IL1B protein] (PMID 23940812)
- the compound affects the localization of and results in increased activity of GATA2 protein (PMID 23940812)
- MYD88 affects the reaction [the compound affects the localization of and results in increased activity of GATA2 protein] (PMID 23940812)
- pyrazolanthrone inhibits the reaction [the compound affects the localization of and results in increased activity of GATA2 protein] (PMID 23940812)
- SB 203580 inhibits the reaction [the compound affects the localization of and results in increased activity of GATA2 protein] (PMID 23940812)
- TLR4 affects the reaction [the compound affects the localization of and results in increased activity of GATA2 protein] (PMID 23940812)
- [Quercetin co-treated with the compound] results in decreased expression of GBP5 mRNA (PMID 38823456)
- genipin inhibits the reaction [the compound results in increased expression of GBP7 mRNA] (PMID 22687549)
- 8-oxoberberine promotes the reaction [[the compound co-treated with Galactosamine] results in increased expression of GCLC mRNA] (PMID 35691465)
- [the compound co-treated with Galactosamine] results in increased expression of GCLC mRNA (PMID 35691465)
- Silymarin promotes the reaction [[the compound co-treated with Galactosamine] results in increased expression of GCLC mRNA] (PMID 35691465)
- 8-oxoberberine promotes the reaction [[the compound co-treated with Galactosamine] results in increased expression of GCLM mRNA] (PMID 35691465)
- [Eicosapentaenoic Acid co-treated with the compound] results in increased expression of GCLM mRNA (PMID 22169119)
- [Eicosapentaenoic Acid co-treated with procyanidin B3 co-treated with the compound] results in increased expression of GCLM mRNA (PMID 22169119)
- [the compound co-treated with Galactosamine] results in increased expression of GCLM mRNA (PMID 35691465)
- methyldithiocarbamate promotes the reaction [the compound results in increased expression of GCLM mRNA] (PMID 19339665)
- Silymarin promotes the reaction [[the compound co-treated with Galactosamine] results in increased expression of GCLM mRNA] (PMID 35691465)
- Curcumin inhibits the reaction [the compound results in increased expression of GFAP protein] (PMID 39586379)
- Fast Green FCF inhibits the reaction [the compound results in increased expression of GFAP protein] (PMID 31139084)
- Memantine inhibits the reaction [the compound results in increased expression of GFAP protein] (PMID 34474083)
- [Quercetin co-treated with the compound] results in decreased expression of GHRL mRNA (PMID 38823456)
- tocotrienol, delta promotes the reaction [the compound results in decreased expression of GIMAP1 mRNA] (PMID 22185406)
- phenethyl isothiocyanate inhibits the reaction [the compound results in increased expression of GJA1 mRNA] (PMID 20423518)
- [Tetrachlorodibenzodioxin co-treated with the compound] results in increased methylation of GJD4 gene (PMID 21212295)
- GLRX protein promotes the reaction [the compound results in increased expression of IL1B protein] (PMID 20539014)
- GLRX protein promotes the reaction [the compound results in increased expression of IL6 protein] (PMID 20539014)
- GLRX protein promotes the reaction [the compound results in increased expression of TNF protein] (PMID 20539014)
- [Tetrachlorodibenzodioxin co-treated with the compound] results in increased methylation of GLUL gene (PMID 21212295)
- (+)-JQ1 compound inhibits the reaction [the compound results in increased expression of GPR84 mRNA] (PMID 25890327, 26582142)
- [Quercetin co-treated with the compound] results in decreased expression of GPRC5B mRNA (PMID 38823456)
- 3-(4-chlorophenylselanyl)-1-methyl-1H-indole inhibits the reaction [the compound results in increased expression of GPT protein] (PMID 33038329)
- 6-methyl-2-(phenylethynyl)pyridine inhibits the reaction [[the compound co-treated with Galactosamine] results in increased activity of GPT protein] (PMID 19153979)
- Acetylcysteine inhibits the reaction [[Ethanol co-treated with the compound] results in increased expression of GPT protein] (PMID 37860953)
- Acetylcysteine inhibits the reaction [the compound promotes the reaction [PTEN gene mutant form results in increased secretion of GPT protein]] (PMID 27022031)
- Dexamethasone inhibits the reaction [the compound results in increased expression of GPT protein] (PMID 37177863)
- Dexamethasone promotes the reaction [IL10 protein inhibits the reaction [the compound results in increased expression of GPT protein]] (PMID 37177863)
- [Ethanol co-treated with the compound co-treated with Silymarin] results in increased expression of GPT protein (PMID 37860953)
- [Ethanol co-treated with the compound] results in increased expression of GPT protein (PMID 37860953)
- Ethylene Chlorohydrin promotes the reaction [the compound results in increased activity of GPT protein] (PMID 31499194)
- [IL10 protein co-treated with TLR4 protein] affects the reaction [the compound results in increased expression of GPT protein] (PMID 37177863)
- IL10 protein inhibits the reaction [the compound results in increased expression of GPT protein] (PMID 37177863)
- [the compound co-treated with bavachinin] results in increased expression of GPT protein (PMID 38969277)
- [the compound co-treated with Galactosamine] results in increased activity of GPT protein (PMID 19153979, 32453893)
- [the compound co-treated with Galactosamine] results in increased expression of GPT protein (PMID 30236599)
- [the compound co-treated with Galactose] results in increased expression of GPT protein (PMID 34416243)

Compound: Lipopolysaccharides (MeSH D008070)
